Receptor: GPR68
Organism: Homo sapiens
Protein name: G protein-coupled receptor 68

Ligands in cell-cell communication lists:
AGT (Angiotensinogen): listed by NicheNet v1; predicted
AVP (Vasopressin-neurophysin 2-copeptin): listed by NicheNet v1; predicted
CCK (Cholecystokinin): listed by NicheNet v1; predicted
EDN1 (Endothelin-1): listed by NicheNet v1; predicted
EDN2 (Endothelin-2): listed by NicheNet v1; predicted
EDN3 (Endothelin-3): listed by NicheNet v1; predicted
F2 (Prothrombin): listed by NicheNet v1; predicted
GAST (Gastrin): listed by NicheNet v1; predicted
GCG (Pro-glucagon): listed by NicheNet v1; predicted
GHRL (Appetite-regulating hormone): listed by NicheNet v1; predicted
GNRH1 (Progonadoliberin-1): listed by NicheNet v1; predicted
GRP (Gastrin-releasing peptide): listed by NicheNet v1; predicted
HCRT (Hypocretin neuropeptide precursor): listed by NicheNet v1; predicted
Hydrogen: listed by MetaLinksDB; metabolite binding; score 949; score 943
NMB (Neuromedin-B): listed by NicheNet v1; predicted
NPFF (Pro-FMRFamide-related neuropeptide FF): listed by NicheNet v1; predicted
NTS (Neurotensin/neuromedin N): listed by NicheNet v1; predicted
OXT (Oxytocin-neurophysin 1 proprotein): listed by NicheNet v1; predicted
PMCH (Pro-MCH): listed by NicheNet v1; predicted
PROK1 (Prokineticin-1): listed by NicheNet v1; predicted
QRFP (Orexigenic neuropeptide QRFP): listed by NicheNet v1; predicted
SAA1 (Serum amyloid A-1 protein): listed by NicheNet v1; predicted
TRH (Pro-thyrotropin-releasing hormone): listed by NicheNet v1; predicted
UTS2 (Urotensin-2): listed by NicheNet v1; predicted
UTS2B (Urotensin-2B): listed by NicheNet v1; predicted
XCL1 (Lymphotactin): listed by NicheNet v1; predicted
XCL2 (Cytokine SCM-1 beta): listed by NicheNet v1; predicted